yeiR-lpxT
Escherichia coli K-12 MG1655, RegulonDB 14.5

Location: 2267829-2269567, forward strand
Promoter sequences: the transcription start is the capital letter

Genes in order:
1. yeiR (b2173): zinc-binding GTPase YeiR
2. lpxT (b2174): lipid A-core phosphotransferase

Transcription units:
- yeiR, lpxT. Weak evidence.
- lpxT, from promoter lpxTp (sigma70), start -28 from lpxT, sequence atgccttgcagagcgcgctgttgaagcttcgtttagcgactaccgcgtaaggttgcctgcGtttttcagtaagataattag. Strong evidence, PMID 30536863, 31299227, 29739882.
